tryptophanase (EC 4.1.99.1): catalytic mechanism

Tryptophan indole-lyase (also known as tryptophanase or Trpase) is a pyridoxal 5'-phosphate (PLP) dependent enzyme that catalyses the reversible beta-elimination reaction of L-Tryptophan to form indole and ammonium pyruvate. The enzyme has been found in a wide variety of Gram-negative bacteria.
Reference protein: Tryptophanase, tnaA (P28796) of Proteus vulgaris
Reaction: L-tryptophan zwitterion (CHEBI:57912) + water (CHEBI:15377) => 1H-indole (CHEBI:16881) + ammonium (CHEBI:28938) + pyruvate (CHEBI:15361)

Mechanism proposal 1 (rating 3 of 3): The catalytic cycle of tryptophanase consists of the following steps: (1) Association of the amino acid substrate with the enzyme to form the Michaelis complex; (2) Formation of the external aldimine (transaldimination); (3) Quinonoid formation by alpha-proton abstraction from the external aldimine; (4) Tautomerisation of the indolyl group; (5) Elimination of indole and formation of the aminoacrylate Schiff base intermediate; (6) Restoration of the internal aldimine (transaldimination); (7) Release of aminoacrylate and decomposition to pyruvate and ammonia.
Step 1. 
References: Crystal structure of tryptophanase (PMID:9551100); Tryptophanase from Proteus vulgaris: The conformational rearrangement in the active site, induced by the mutation of Tyrosine 72 to Phenylalanine, and its mechanistic consequences (PMID:16455316); Spatial structure and the mechanism of tyrosine phenol-lyase and tryptophan indole-lyase (PMID:19425498); A straightforward kinetic evidence for coexistence of “induced fit” and “selected fit” in the reaction mechanism of a mutant tryptophan indole lyase Y72F from Proteus vulgaris (PMID:25084024); doi:10.1016/s1570-9639(03)00089-x

Catalytic residues:
- Tyr72 (Tyr72 in PDB 1ax4 chain B, CATH 3.40.640.10): proton shuttle (general acid/base)
- Asp223 (Asp223 in PDB 1ax4 chain A, CATH 3.40.640.10): electrostatic stabiliser
- His458 (His458 in PDB 1ax4 chain A, CATH 3.90.1150.10): activator, electrostatic stabiliser
- Asp133 (Asp133 in PDB 1ax4 chain A, CATH 3.40.640.10): electrostatic stabiliser, proton shuttle (general acid/base)
- Lys266 (Lys266 in PDB 1ax4 chain A, CATH 3.40.640.10), ptm, Llp: covalent catalysis, proton shuttle (general acid/base)
- Phe132 (Phe132 in PDB 1ax4 chain A, CATH 3.40.640.10): steric role
- Ala225 (Ala225 in PDB 1ax4 chain A, CATH 3.40.640.10): steric role
